DCTN6: innate immunity interactions
Curated in InnateDB. Organism: Homo sapiens.

- APP interacts with DCTN6 (physical association). protein array, PMID 21832049